4-amino-4-deoxy-alpha-L-arabinose undecaprenyl phosphate biosynthesis in Yersinia pseudotuberculosis serotype I (strain IP32953)

Class: Glycolipid biosynthesis

Sub-pathway: 4-amino-4-deoxy-alpha-L-arabinose undecaprenyl phosphate from UDP-4-deoxy-4-formamido-beta-L-arabinose and undecaprenyl phosphate
Step 1 of 2: Undecaprenyl-phosphate 4-deoxy-4-formamido-L-arabinose transferase, gene arnC (YPTB2329), UniProt Q93PD9, EC 2.4.2.53
  UDP-4-deoxy-4-formamido-beta-L-arabinose + di-trans,octa-cis-undecaprenyl phosphate = 4-deoxy-4-formamido-alpha-L-arabinopyranosyl di-trans,octa-cis-undecaprenyl phosphate + UDP [RHEA:27722]
  Location: Cell inner membrane; Multi-pass membrane protein
  Evidence for the pathway: by sequence model
Step 2 of 2: Probable 4-deoxy-4-formamido-L-arabinose-phosphoundecaprenol deformylase ArnD, gene arnD (YPTB2327), UniProt Q7BF86, EC 3.5.1.n3
  4-deoxy-4-formamido-alpha-L-arabinopyranosyl di-trans,octa-cis-undecaprenyl phosphate + H2O = 4-amino-4-deoxy-alpha-L-arabinopyranosyl di-trans,octa-cis-undecaprenyl phosphate + formate [RHEA:27734]
  Evidence for the pathway: by sequence model
